Relations of Homo sapiens CYP20A1 in Comparative Toxicogenomics Database, through Pathway Commons

CYP20A1 is affected by 2-palmitoylglycerol [PMID 37199045]; 5-aza-2'-deoxycytidine [PMID 23300844]; N,N-diethyl-m-toluamide [PMID 27091632]; all-trans-retinoic acid [PMID 26853319, 33167477]; aristolochic acid A [PMID 33212167]; benzo[a]pyrene [PMID 27901495]; bisphenol A [PMID 25047013, 25181051, 30248606]; butanal [PMID 26079696]; cadmium atom [PMID 35301059]; cisplatin [PMID 23300844]; crocidolite asbestos [PMID 25351596]; cyclosporin A [PMID 20106945, 25562108]; diethylstilbestrol [PMID 36621641]; endosulfan [PMID 26615145]; fipronil [PMID 27091632]; gallic acid [PMID 34408198]; methyl methanesulfonate [PMID 23649840]; paracetamol [PMID 22230336, 33387578]; silicon dioxide [PMID 25351596]; sunitinib [PMID 31533062]; valproic acid [PMID 25979313, 29154799].